MNXR193789: reaction in the MetaNetX namespace

Reaction: alpha-D-Man-(1->3)-alpha-D-Man-(1->2)-alpha-D-Man-(1->2)-alpha-D-Man-(1->2)-alpha-D-Man-(1->3)-||alpha-D-Man-(1->3)-alpha-D-Man-(1->3)-alpha-D-Man-(1->3)-alphaGlcNAc-PP-Und + 5 GDP + 5 H(+) = 5 GDP-alpha-D-mannose + alpha-D-mannosyl-(1->3)-alpha-D-mannosyl-(1->3)-alpha-D-mannosyl-(1->3)-N-acetyl-alpha-D-glucosaminyl-di-trans,octa-cis-undecaprenyl diphosphate
Mass and charge balanced.
EC numbers: 2.4.1

The same reaction in each source database:
- MetaCyc RXN-22279: 5 GDP-alpha-D-mannose + alpha-D-Man-(1->3)-alpha-D-Man-(1->3)-alpha-D-Man-(1->3)-alpha-D-GlcNAc-PP-Und => alpha-D-Man-(1->3)-alpha-D-Man-(1->2)-alpha-D-Man-(1->2)-alpha-D-Man-(1->2)-alpha-D-Man-(1->3)-||alpha-D-Man-(1->3)-alpha-D-Man-(1->3)-alpha-D-Man-(1->3)-alphaGlcNAc-PP-Und + 5 GDP + 5 H+
